Amino acid signalling upstream of mTOR
Amino acid signalling upstream of mTOR. Jenna L. Jewell, et al. Nat Rev Mol Cell Biol. ;14(3):133-139. PMC3988467, Figure 1

Through a multiple-step process, growth factors stimulate AKT, which in turn phosphorylates and inhibits the tuberous sclerosis complex (TSC; comprising TSC1 and TSC2). TSC acts as a GTPase-activating protein (GAP) for the small GTPase RAS homologue enriched in brain (RHEB), promoting hydrolysis of its bound GTP and thus inhibiting RHEB. Upon inhibition of TSC, GTP-bound RHEB levels increase and can potently activate mammalian target of rapamycin complex 1 (mTORC1), presumably at the lysosome. In addition to growth factors, mTORC1 can be regulated by stress, energy status and amino acids. Stress and energy status regulate mTORC1 through TSC. Moreover, AMPK (AMP-activated protein kinase) is activated in response to a low energy status and phosphorylates RAPTOR (regulatory- associated protein of mTOR) and TSC2. This results in the inhibition of mTORC1. Amino acids regulate mTORC1 in a TSC-independent pathway. Collectively multiple stimuli modulate mTORC1 to control cell growth and autophagy. DEPTOR, DEP domain-containing mTOR-interacting protein; mLST8, mammalian lethal with SEC13 protein 8; PRAS40, 40 kDa Pro-rich AKT substrate.

Text mining of the figure suggests these Homo sapiens genes: RHEB, DEPTOR, MLST8
